Fam18b: innate immunity interactions
Curated in InnateDB. Organism: Mus musculus.

Tal1 interacts with Fam18b (physical association; Fam18b dna). chromatin immunoprecipitation assay, hematopoietic progenitor cell, hematopoietic cell line, PMID 19346495